cyclin D7, plant
KEGG ortholog K18813
Symbol: CYCD7

Genes in model organisms:
* Arabidopsis thaliana (thale cress): CYCD7;1
* Oryza sativa japonica (Japanese rice): 107276447
